# CRISPR-associated protein Csa5
KEGG ortholog K19087
Symbol: csa5
